MNXR202552: reaction in the MetaNetX namespace

Reaction: 2-methylcyclopentanone (MNXM1379524) + H(+) (MNXM1) + NH4(+) (MNXM729302) + NADPH (MNXM738702) = 2-methylcyclopentanamine (MNXM1379526) + NADP(+) (MNXM5) + H2O (WATER)
Mass and charge balanced.
Compounds:
- 2-methylcyclopentanone (MNXM1379524; chebi:195393), C6H10O, charge 0, SMILES CC1CCCC1=O
- H(+) (MNXM1; mnx:PROTON), H, charge 1, SMILES [H+]
- NH4(+) (MNXM729302; chebi:28938), H4N, charge 1, SMILES [H][N+]([H])([H])[H]
- NADPH (MNXM738702; chebi:57783), C21H26N7O17P3, charge -4, SMILES NC(=O)C1=CN([C@@H]2O[C@H](COP(=O)([O-])OP(=O)([O-])OC[C@H]3O[C@@H](N4C=NC5=C4N=CN=C5N)[C@H](OP(=O)([O-])[O-])[C@@H]3O)[C@@H](O)[C@H]2O)C=CC1
- 2-methylcyclopentanamine (MNXM1379526; chebi:195395), C6H14N, charge 1, SMILES CC1CCCC1[NH3+]
- NADP(+) (MNXM5; chebi:58349), C21H25N7O17P3, charge -3, SMILES NC(=O)C1=CC=C[N+]([C@@H]2O[C@H](COP(=O)([O-])OP(=O)([O-])OC[C@H]3O[C@@H](N4C=NC5=C4N=CN=C5N)[C@H](OP(=O)([O-])[O-])[C@@H]3O)[C@@H](O)[C@H]2O)=C1
- H2O (WATER; mnx:WATER), H2O, charge 0, SMILES [H]O[H]

The same reaction in each source database:
- Rhea 76923: 2-methylcyclopentanamine + NADP(+) + H2O = 2-methylcyclopentanone + NH4(+) + NADPH + H(+)
